TUBB2A: pathway-derived functional interactions
Reactome functional interaction network. Organism: Homo sapiens.

TUBB2A is acted on by [catalysis, same complex] HTT.
TUBB2A is functionally linked, without direction, to [same complex, shared input] CCT2, CCT3, CCT4, CCT5, CCT6A, CCT7, CCT8, HDAC6, PFDN1, PFDN2, PFDN4, PFDN5, PFDN6, SIRT2, TBCA, TBCC, TBCD, TBCE, TCP1, TUBA1A, TUBA1B, TUBA1C, TUBA3D, TUBA3E, TUBA4A, TUBA4B, TUBA8, TUBAL3, VBP1.
TUBB2A is functionally linked, without direction, to [same complex] DCTN1, DNAH3, DNAH5, DNAH7, DNAH8, DNAI2, DNAL4, DYNC1H1, DYNC1I1, DYNC1I2, DYNC1LI1, DYNC1LI2, DYNLL1, DYNLL2, HAP1.
TUBB2A is inhibited by (-) [inhibition] ARL2.